Pathway figure: Physiological Implications of S-Nitrosoglutathione Reductase (GSNOR) Activity Mediating NO Signalling in Plant Root Structures
Paper: The Physiological Implications of S-Nitrosoglutathione Reductase (GSNOR) Activity Mediating NO Signalling in Plant Root Structures. Leslie Ventimiglia, et al. Antioxidants (Basel). 2020 Dec;9(12):1206. PMC7760381, F2

Caption: The proposed mechanism for control of the Nitrogen assimilation pathway [] GSNOR activity is thought to increase NRT2.1 and NR function thereby leading to eventual increases in NO levels, which are ultimately thought to have an inhibitory effect on GSNOR.
